FARSA (Homo sapiens): relations recorded in PhosphoSitePlus

FARSA has its phosphorylation controlled by ATR [PMID 18077418, 21406692, 22496350, 22617229, 23312004, 23749302 and 6 more].